Curated chemical-gene interactions, Comparative Toxicogenomics Database
Organism: Homo sapiens

Interactions in context:
- the compound binds to and results in decreased activity of HRH3 protein (PMID 17276409)

Compound: 5-((3-cyclobutyl-2,3,4,5-tetrahydro-1H-3-benzazepin-7-yl)oxy)-N-methyl-2-pyrazinecarboxamide (MeSH C519816)
